# 1,3-alpha-isomaltohydrolase (configuration-retaining)
KEGG reaction R11789

Equation:
Cyclobis-1,6-alpha-nigerosyl + H2O <=> alpha-Isomaltosyl-1,3-isomaltose

Compounds:
* H2O (C00001, H2O)
* Cyclobis-1,6-alpha-nigerosyl (C21655)
* alpha-Isomaltosyl-1,3-isomaltose (C21659)

Enzymes:
* 1,3-alpha-isomaltosidase (EC 3.2.1.204)

Orthologs:
* 1,3-alpha-isomaltosidase (K22307)
